MNXR147207: long-chain-acyl-CoA dehydrogenase

Reaction: Reduced acceptor + (2E)-hexadecenoyl-CoA = hexadecanoyl-CoA + Acceptor
Not balanced or not checked.
EC numbers: 1.3.8.8 (long-chain-acyl-CoA dehydrogenase)

The same reaction in each source database:
- SABIO-RK 1498: Palmitoyl-CoA + Acceptor = trans-Hexadec-2-enoyl-CoA + Reduced acceptor
